Pathway figure: Proposed model of GC-induced adiposity
Paper: Glucocorticoids increase adiposity by stimulating Krüppel-like factor 9 expression in macrophages. Yinliang Zhang, et al. Nat Commun. 2024;15(NA). PMC10853261, F8
Automatic matches of the figure's words to Homo sapiens gene names (unchecked): KLF9, KIF9, PTGS2, ARG1, STAT3, SIN3A, UCP1

Caption: The GC/GR complex activates Klf9 gene transcription in macrophages. KLF9 caused macrophage deactivation through recruiting chromatin silencer SIN3A/HDACs complex to the promoter region of Il6, Ptgs2, Arg1, and Chil3, thereby inhibiting p65 and STAT3 binding to the promoter regions and expression of these genes. Deactivation of macrophages leads to reduced secretion of IL6, PGE2, etc., causing decreased phosphorylation of STAT3 in adipocytes. STAT3 signaling pathway disruption in adipocytes decreased beige adipocyte thermogenesis and increased lipid accumulation, ultimately leading to adiposity
